Data on one enzyme class from the literature (BRENDA)
Reaction: S-adenosyl-L-methionine + (RS)-1-benzyl-1,2,3,4-tetrahydroisoquinoline = S-adenosyl-L-homocysteine + N-methyl-(RS)-1-benzyl-1,2,3,4-tetrahydroisoquinoline

Natural substrates and products:
- S-Adenosyl-L-methionine + coclaurine -> ?; Berberis koetineana [Frenzel 1990]

Substrates and products:
- S-Adenosyl-L-methionine + (R)-6-O-methylnorlaudanosoline -> ?; Berberis koetineana [Frenzel 1990]
- S-Adenosyl-L-methionine + (R)-norcoclaurine -> ?; Berberis koetineana [Frenzel 1990]
- S-Adenosyl-L-methionine + (R)-norprotosinomenine -> ? (isoenzyme NMT-I: 6% of maximal activity with (R)-tetrahydropapaverine); Berberis koetineana [Frenzel 1990]
- S-Adenosyl-L-methionine + (R,S)-4'-O-methylnorlaudanosoline -> ? (isoenzyme NMT-I: 3% of maximal activity with (R)-tetrahydropapaverine); Berberis koetineana [Frenzel 1990]
- S-Adenosyl-L-methionine + (R,S)-7-O-methylnorlaudanosoline -> ? (isoenzyme NMT-I: 12% of maximal activity with (R)-tetrahydropapaverine); Berberis koetineana [Frenzel 1990]
- S-Adenosyl-L-methionine + (R,S)-isococlaurine -> ?; Berberis koetineana [Frenzel 1990]
- S-Adenosyl-L-methionine + (R,S)-norarmepavine -> ?; Berberis koetineana [Frenzel 1990]
- S-Adenosyl-L-methionine + (R,S)-norcodamine -> ?; Berberis koetineana [Frenzel 1990]
- S-Adenosyl-L-methionine + (R,S)-nororientaline -> ?; Berberis koetineana [Frenzel 1990]
- S-Adenosyl-L-methionine + (RS)-1-benzyl-1,2,3,4-tetrahydroisoquinoline -> ?; Berberis koetineana [Frenzel 1990]
- S-Adenosyl-L-methionine + (S)-6-O-methylnorlaudanosoline -> ?; Berberis koetineana [Frenzel 1990]
- S-Adenosyl-L-methionine + (S)-norcoclaurine -> ?; Berberis koetineana [Frenzel 1990]
- S-Adenosylmethionine + (R)-coclaurine -> S-Adenosyl-L-homocysteine + N-methyl-(RS)-1-benzyl-1,2,3,4-tetrahydroisoquinoline (isoenzyme NMT-II and NMT-III show maximal activity with (R)-coclaurine); Berberis koetineana [Frenzel 1990]
- S-Adenosylmethionine + (R)-norreticuline -> ?; Berberis koetineana [Frenzel 1990]
- S-Adenosylmethionine + (R)-tetrahydropapaverine -> ? (isoenzyme NMT-I shows maximal activity with (R)-tetrahydropapaverine); Berberis koetineana [Frenzel 1990]
- S-Adenosylmethionine + (S)-coclaurine -> S-Adenosylhomocysteine + N-methylcoclaurine; Berberis koetineana [Frenzel 1990]
- S-Adenosylmethionine + (S)-norreticuline -> S-Adenosylhomocysteine + (S)-scoulerine; Berberis koetineana [Frenzel 1990]
- S-Adenosylmethionine + (S)-tetrahydropapaverine -> ?; Berberis koetineana [Frenzel 1990]

KM:
- 0.0015 mM for (S)-6-O-methylnorlaudanosoline (isoenzyme NMT-III); Berberis koetineana [Frenzel 1990]
- 0.003 mM for (S)-6-O-methylnorlaudanosoline (isoenzyme NMT-II); Berberis koetineana [Frenzel 1990]
- 0.004 mM for (R)-6-O-methylnorlaudanosoline (isoenzyme NMT-II); Berberis koetineana [Frenzel 1990]
- 0.005 mM for (S)-norreticuline (isoenzyme NMT-I); Berberis koetineana [Frenzel 1990]
- 0.005 mM for (S)-norreticuline (isoenzyme NMT-III); Berberis koetineana [Frenzel 1990]
- 0.009 mM for (S)-norreticuline (isoenzyme NMT-II); Berberis koetineana [Frenzel 1990]
- 0.012 mM for (R)-norreticuline (isoenzyme NMT-I); Berberis koetineana [Frenzel 1990]
- 0.012 mM for (R)-norreticuline (isoenzyme NMT-III); Berberis koetineana [Frenzel 1990]
- 0.015 mM for (R)-norreticuline (isoenzyme NMT-II); Berberis koetineana [Frenzel 1990]
- 0.017 mM for (S)-norreticuline (isoenzyme NMT-I); Berberis koetineana [Frenzel 1990]
- 0.018 mM for (R)-norreticuline (isoenzyme NMT-I); Berberis koetineana [Frenzel 1990]
- 0.05 mM for (R)-6-O-methylnorlaudanosoline (isoenzyme NMT-III); Berberis koetineana [Frenzel 1990]

Source tissue:
- cell culture; Berberis koetineana [Frenzel 1990]

Molecular weight:
- 60000 Da (isoenzyme NMT-I and NMT-III, gel filtration); Berberis koetineana [Frenzel 1990]
- 68000 Da (gel filtration); Berberis vulgaris [Frenzel 1990]
- 78000 Da (isoenzyme NMT-II, gel filtration); Berberis koetineana [Frenzel 1990]

pH optimum:
- 6.8 (isoenzyme NMT-III); Berberis koetineana [Frenzel 1990]
- 7.4 (isoenzyme NMT-I and NMT-II); Berberis koetineana [Frenzel 1990]

Temperature optimum:
- 35-40 °C (isoenzyme NMT-I, NMT-II and NMT-III); Berberis koetineana [Frenzel 1990]

Thermal stability:
- 20 °C (in presence of 20% glycerol, half-life of immobilized enzyme: 7 days); Berberis koetineana [Frenzel 1990]
- 6 °C (in presence of 20% glycerol, half-life of immobilized enzyme: 20 days); Berberis koetineana [Frenzel 1990]

Stability:
- -20°C, in presence of 20% glycerol, half-life of immobilized enzyme: 40 days; Berberis koetineana [Frenzel 1990]
- 6°C, in presence of 20% glycerol, half-life of immobilized enzyme: 20 days; Berberis koetineana [Frenzel 1990]

Storage:
- -20°C, in presence of 20% glycerol, half-life of immobilized enzyme: 40 days; Berberis koetineana [Frenzel 1990]

Application:
- synthesis (the enzyme immobilized on CH-Sepharose or CPG-10 glass beads is a useful tool for the preparative synthesis of isotopically labelled N-methylated benzylisoquinoline alkaloids); Berberis koetineana [Frenzel 1990]

Enzyme: EC 2.1.1.115: (RS)-1-benzyl-1,2,3,4-tetrahydroisoquinoline N-methyltransferase.
Class: Transferases > Transferring one-carbon groups > Methyltransferases
Synonyms: Norreticuline N-methyltransferase, Methyltransferase, tetrahydrobenzylisoquinoline, (R,S)-Tetrahydrobenzylisoquinoline-N-methyltransferase, NMT
BRENDA pathways: (S)-reticuline biosynthesis
KEGG pathways: Biosynthesis of secondary metabolites; Isoquinoline alkaloid biosynthesis
MetaCyc pathways: (S)-reticuline biosynthesis I
Protein:
- Argemone platyceras, Berberis angulosa, Berberis beaniana, Berberis bretschneideri, Berberis carminea, Berberis crataegina, Berberis dictyophylla, Berberis gagnepainii, Berberis henryana, Berberis julianae, Berberis laxifolia, Berberis nervosa, Berberis stenophylla, Berberis taliensis, Berberis turcomanica, Berberis vulgaris, Berberis wilsoniae, Bocconia cordata, Coptis japonica, Corydalis vaginans, Eschscholzia californica, Glaucium corniculatum, Glaucium elegans, Glaucium flavum, Hyalosepalum caffrum, Podophyllum peltatum, Sinopodophyllum hexandrum, Stephania delavayi, Thalictrum dipterocarpum [Frenzel 1990]
- 3 isoenzymes: NMT-I, NMT-II, NMT-III; Berberis koetineana [Frenzel 1990]
- Atropurpurea; Berberis thunbergii [Frenzel 1990]
- V 29; Berberis stolonifera, Berberis stolonifera V 29 [Frenzel 1990]

References:
[Frenzel 1990] Frenzel, T.; Zenk, M.H. Purification and characterization of three isoforms of S-adenosyl-L-methionine: (R,S)-tetrahydrobenzylisoquinoline-N-methyltransferase from Berberis koetineana cell cultures (1990), Phytochemistry, 29, 3491-3497.